Relations between molecules in a Homo sapiens pathway from PathBank.
Pathway Commons derived these pairs by rule from the database's reactions. Any PMIDs belong to those reactions, and may not test the pair.

Each of nor-Levomethadyl acetate, levacetylmethadol is consumed under control of CYP3A7.
nor-Levomethadyl acetate is used to produce dinor-Levomethadyl acetate, formaldehyde.
levacetylmethadol is used to produce formaldehyde, nor-Levomethadyl acetate.
CYP3A7 controls production of dinor-Levomethadyl acetate, formaldehyde, nor-Levomethadyl acetate.

Genes (1): CYP3A7
Small molecules (4): dinor-Levomethadyl acetate; formaldehyde; levacetylmethadol; nor-Levomethadyl acetate

Pathway: Levomethadyl Acetate Metabolism Pathway